MNXR187566: reaction in the MetaNetX namespace

Reaction: UDP + H(+) + XylGlcAXylRbo5Px2GalNAcGlucNAcMan6PR = UDP-alpha-D-xylose + GlcA-Xyl-Rbo5Px2-GalNAc-GlucNAc-Man6P-R
Mass and charge balanced.
Compounds:
- UDP (MNXM1102128; chebi:58223), C9H11N2O12P2, charge -3, SMILES O=C1C=CN([C@@H]2O[C@H](COP(=O)([O-])OP(=O)([O-])[O-])[C@@H](O)[C@H]2O)C(=O)N1
- H(+) (MNXM1; mnx:PROTON), H, charge 1, SMILES [H+]
- XylGlcAXylRbo5Px2GalNAcGlucNAcMan6PR (MNXM744364; seedM:cpd37138), C51H83N3O48P3*3, charge -4, SMILES [*][NH2+][C@H](C([*])=O)[C@H]([*])O[C@H]1O[C@H](COP(=O)([O-])[O-])[C@@H](O[C@@H]2O[C@H](CO)[C@@H](O)[C@H](O[C@@H]3O[C@H](CO)[C@H](O)[C@H](OP(=O)([O-])OC[C@@H](O)[C@@H](O)[C@@H](O)COP(=O)([O-])OC[C@@H](O[C@@H]4OC[C@@H](O[C@@H]5O[C@H](C(=O)[O-])[C@@H](O)[C@H](O[C@H]6OC[C@@H](O)[C@H](O)[C@H]6O)[C@H]5O)[C@H](O)[C@H]4O)[C@@H](O)[C@@H](O)CO)[C@H]3NC(C)=O)[C@H]2NC(C)=O)[C@H](O)[C@@H]1O
- UDP-alpha-D-xylose (MNXM1363954; chebi:57632), C14H20N2O16P2, charge -2, SMILES O=C1C=CN([C@@H]2O[C@H](COP(=O)([O-])OP(=O)([O-])O[C@H]3OC[C@@H](O)[C@H](O)[C@H]3O)[C@@H](O)[C@H]2O)C(=O)N1
- GlcA-Xyl-Rbo5Px2-GalNAc-GlucNAc-Man6P-R (MNXM744228; seedM:cpd36416), C46H75N3O44P3*3, charge -4, SMILES [*][NH2+][C@H](C([*])=O)[C@H]([*])O[C@H]1O[C@H](COP(=O)([O-])[O-])[C@@H](O[C@@H]2O[C@H](CO)[C@@H](O)[C@H](O[C@@H]3O[C@H](CO)[C@H](O)[C@H](OP(=O)([O-])OC[C@@H](O)[C@@H](O)[C@@H](O)COP(=O)([O-])OC[C@@H](O[C@@H]4OC[C@@H](O[C@@H]5O[C@H](C(=O)[O-])[C@@H](O)[C@H](O)[C@H]5O)[C@H](O)[C@H]4O)[C@@H](O)[C@@H](O)CO)[C@H]3NC(C)=O)[C@H]2NC(C)=O)[C@H](O)[C@@H]1O

The same reaction in each source database:
- ModelSEED rxn47651: UDP-xylose + GlcA-Xyl-Rbo5Px2-GalNAc-GlucNAc-Man6P-R = UDP + XylGlcAXylRbo5Px2GalNAcGlucNAcMan6PR
